Organism: Bacillus subtilis (strain 168)

Sub-pathway: protein N(6)-(lipoyl)lysine from octanoyl-[acyl-carrier-protein]
Member: Lipoyl synthase, gene lipA (BSU32330), UniProt O32129, EC 2.8.1.8
  [[Fe-S] cluster scaffold protein carrying a second [4Fe-4S](2+) cluster] + N(6)-octanoyl-L-lysyl-[protein] + 2 oxidized [2Fe-2S]-[ferredoxin] + 2 S-adenosyl-L-methionine + 4 H(+) = [[Fe-S] cluster scaffold protein] + N(6)-[(R)-dihydrolipoyl]-L-lysyl-[protein] + 4 Fe(3+) + 2 hydrogen sulfide + 2 5'-deoxyadenosine + 2 L-methionine + 2 reduced [2Fe-2S]-[ferredoxin] [RHEA:16585]
  Cofactors: [4Fe-4S] cluster
  Location: Cytoplasm
  Function: Catalyzes the radical-mediated insertion of two sulfur atoms into the C-6 and C-8 positions of the octanoyl moiety bound to the lipoyl domains of lipoate-dependent enzymes, thereby converting the octanoylated domains into lipoylated derivatives.
  Evidence for the pathway: experimental (PMID:19820084)
Member: Octanoyl-[GcvH]:protein N-octanoyltransferase, gene lipL (BSU37640), UniProt P39648, EC 2.3.1.204
  N(6)-octanoyl-L-lysyl-[glycine-cleavage complex H protein] + L-lysyl-[lipoyl-carrier protein] = N(6)-octanoyl-L-lysyl-[lipoyl-carrier protein] + L-lysyl-[glycine-cleavage complex H protein] [RHEA:20213] PMID:21338421
Member: Octanoyltransferase LipM, gene lipM (BSU24530), UniProt P54511, EC 2.3.1.181
  octanoyl-[ACP] + L-lysyl-[protein] = N(6)-octanoyl-L-lysyl-[protein] + holo-[ACP] + H(+) [RHEA:17665] PMID:20882995
  Function: Catalyzes the transfer of endogenously produced octanoic acid from octanoyl-acyl-carrier-protein onto the lipoyl domain of GcvH, an intermediate carrier during protein lipoylation. Is also able to catalyze the reverse reaction. Octanoyl-CoA can also act as a substrate although very poorly. Does not display lipoate protein ligase activity, despite its sequence similarity to LplA.
  Evidence for the pathway: experimental (PMID:20882995)

Pathway: protein lipoylation via endogenous pathway (protein modification) in Bacillus subtilis (strain 168).
